Keap1: innate immunity interactions
Curated in InnateDB. Organism: Mus musculus.

Complex of 3 interactors (physical association). anti tag coimmunoprecipitation, epithelial cell, embryonic kidney cell line, PMID 24011591
Keap1 interacts with NFE2L2 (physical association). anti tag coimmunoprecipitation, epithelial cell, embryonic kidney cell line, PMID 20173742
Keap1 interacts with SQSTM1 (physical association). pull down, epithelial cell, embryonic kidney cell line, PMID 20378532; anti tag coimmunoprecipitation, PMID 20173742
Keap1 interacts with Sqstm1 (physical association). anti tag coimmunoprecipitation, epithelial cell, embryonic kidney cell line, PMID 20173742; affinity chromatography technology, PMID 20173742; anti bait coimmunoprecipitation, embryonic fibroblast, PMID 24011591; anti tag coimmunoprecipitation, hepatocyte, PMID 24011591
Keap1 physically interacts with Sqstm1 (physical interaction). pull down, PMID 20173742; x-ray crystallography, PMID 20173742; isothermal titration calorimetry, PMID 20173742
PXMP2 interacts with Keap1 (physical association). pull down, epithelial cell, embryonic kidney cell line, PMID 20378532